Relevance of a Novel Circuit-Level Model of Episodic Memories to Alzheimer’s Disease
Relevance of a Novel Circuit-Level Model of Episodic Memories to Alzheimer’s Disease. Krisztián A. Kovács. Int J Mol Sci. 2022 Jan;23(1):462. PMC8745479, F1

The key actors of reelin signaling. The two neuronal receptors of reelin are depicted in green, along with their downstream effector molecules. On the left, we show the mechanism of how the cellular migration and the dendritogeneis are promoted by reelin, while on the right the main intracellular pathway leading to synaptic plasticity and synaptogenesis is highlighted. Both mechanisms are essential for the newborn granule cells to establish functional contacts with entorhinal input axons. More than two decades of research link AD to a deficit of adult reelin signaling hence some key reports describing prominent links to particular signaling molecules are indicated and coupled to those molecules with a red arrow.

Automatic matches of the figure's words to Homo sapiens gene names (unchecked): GSK3B, CDC42, VLDLR, DAB1
